EC 2.3.1.175: deacetylcephalosporin-C acetyltransferase (BRENDA)
Reaction: acetyl-CoA + deacetylcephalosporin C = CoA + cephalosporin C
Class: Transferases > Acyltransferases > Transferring groups other than aminoacyl groups
Synonyms: acetyl coenzyme A: deacetylacephalosporin C O-acetyltransferase, acetyl coenzyme A: deacetylcephalosporin C O-acetyltransferase, acetyl coenzyme A:DAC acetyltransferase, acetyl-CoA:DAC acetyltransferase, acetyl-CoA:DAC O-acetyltransferase, acetyl-CoA:DAC-acetyltransferase, acetyl-CoA:deacetylcephalosporin C O-acetyltransferase, acetyl-CoA:deacetylcephalosporin-C acetyltransferase, cefG, CPC acetylhydrolase, DAC acetyltransferase, DAC-AT, DCPC-ATF, deacetylcephalosporin C acetyltransferase, deacetylcephalosporin-C acetyltransferase
KEGG pathways: Penicillin and cephalosporin biosynthesis
MetaCyc pathways: cephalosporin C biosynthesis

Protein in Acremonium chrysogenum: studied in [Martin 1994, Gutierrez 1997, Matsuda 1992a, Matsuda 1992b, Velasco 1999, Matsuyama 1992, Mathison 1993, Gutierrez 1992, Scheidegger 1985]; expression in Penicillium chrysogenum [Ullan 2007]; CEFG (P39058) [Lejon 2008]
Natural substrates and products in Acremonium chrysogenum: expression is regulated by methionine [Martin 1994]; acetyl-CoA + deacetylcephalosporin C -> CoA + cephalosporin C (the enzyme catalyzes the final step in the biosynthesis of cephalosporin C) [Matsuda 1992b]; acetyl-CoA + deacetylcephalosporin C -> CoA + cephalosporin C [Ullan 2007, Lejon 2008]
Substrates and products in Acremonium chrysogenum: acetyl-CoA + deacetylcephalosporin C -> CoA + cephalosporin C [Gutierrez 1997, Matsuda 1992b, Velasco 1999, Matsuyama 1992, Scheidegger 1985]
Inhibitors (-) in Acremonium chrysogenum: 2,6-dihydroxybenzoic acid (0.1 mM, 27% inhibition) [Scheidegger 1985]; coenzyme A (0.1 mM, 61% inhibition) [Scheidegger 1985]; deacetoxycephalosporin C (0.1 mM, 57% inhibition) [Scheidegger 1985]; Penicillin N (0.1 mM, 14% inhibition) [Scheidegger 1985]; pyruvate (0.1 mM, 37% inhibition) [Scheidegger 1985]
KM in Acremonium chrysogenum: 0.29 mM for deacetylcephalosporin C [Matsuyama 1992]; 1.05 mM for acetyl-CoA [Matsuyama 1992]; 0.04 mM for deacetylcephalosporin C [Scheidegger 1985]; 0.1 mM for acetyl-CoA [Scheidegger 1985]
Specific activity in Acremonium chrysogenum: 1.3 µmol/min/mg [Matsuyama 1992]; 0.0000378 mg cephalosporin C per min per mg [Scheidegger 1985]; 6.7 µmol/min/mg (deacetylcephalosporin-C acetyltransferase activity in the host strain Penicillium chrysogenum TA64) [Ullan 2007]; 7.2 µmol/min/mg (deacetylcephalosporin-C acetyltransferase activity in the host strain Penicillium chrysogenum TA71) [Ullan 2007]; 25.8 µmol/min/mg (deacetylcephalosporin-C acetyltransferase activity in the host strain Penicillium chrysogenum TA2) [Ullan 2007]; 30 µmol/min/mg (deacetylcephalosporin-C acetyltransferase activity in the host strain Penicillium chrysogenum TA98) [Ullan 2007]
Localisation in Acremonium chrysogenum: protoplast [Ullan 2007]
Source tissue in Acremonium chrysogenum: mycelium [Scheidegger 1985]
Post-translational modification in Acremonium chrysogenum: proteolytic modification (DCPC-ATF is synthesized as a single-chain precursor protein and is then converted to the two constituent subunit DCPC-ATF by proteolytic processing) [Matsuyama 1992]
Subunits in Acremonium chrysogenum: monomer (1 * 49000, SDS-PAGE) [Velasco 1999]; SDS-PAGE resolves two protein bands with molecular weights of 27000 Da and 14000 Da [Matsuyama 1992]
Molecular weight in Acremonium chrysogenum: 49000 Da (1 * 49000, SDS-PAGE) [Velasco 1999]; 50000 Da (gel filtration) [Velasco 1999]; 55000 Da (gel filtration) [Matsuyama 1992]; 70000 Da (gel filtration) [Scheidegger 1985]
pH optimum in Acremonium chrysogenum: 7.5 [Matsuyama 1992]; 5-8 (no significant influence of pH-value on enzyme activity is measured after 20 min) [Scheidegger 1985]; 7 (activity assay) [Ullan 2007]
pH range in Acremonium chrysogenum: 6-8.5 (pH 6.0: about 60% of maximal activity, pH 8.5: about 50% of maximal activity) [Matsuyama 1992]
Temperature optimum in Acremonium chrysogenum: 35 °C [Scheidegger 1985]; 37 °C (activity assay) [Ullan 2007]
Temperature range in Acremonium chrysogenum: 15-40 °C (15°C: about 45% of maximal activity, 40°C: about 75% of maximal activity) [Scheidegger 1985]
pI in Acremonium chrysogenum: 4 (chromatofocusing) [Matsuyama 1992]; 4.3 (isoelectric focusing) [Scheidegger 1985]
Crystal structure in Acremonium chrysogenum: different structures are solved, SeMet-DAC-AT with acetyl-CoA to a resolution of 2.4 A, DAC-AT with acetyl-CoA to 2.2 A, DAC-AT with DAC/cephalosporin C to 2.5 A, and DAC-AT with DAC to 2.6 A resolution [Lejon 2008]
Cloning in Acremonium chrysogenum: expression of the cefG gene from the promoters of 1. the glyceraldehyde-3-phosphate dehydrogenase gene of Aspergillus nidulans, 2. the glucoamylase gene of Aspergillus niger, 3. the glutamate dehydrogenase and 4. the isopenicillin N synthase genes of Penicillium chrysogenum, leads to very high steady-state levels of cefG transcript and to increased deacetylcephalosporin-C acetyltransferase protein concentration [Gutierrez 1997]; expression in yeast, the leader peptide is not essential for expression of the enzyme activity [Matsuda 1992a]; constructions starting at each of the three in-frame ATG codons of the Acremonium chrysogenum cefG gene (Met1, Met46 and Met60) are expressed in Escherichia coli, obtaining proteins of 49000 Da, 44000 Da and 43000 Da, respectively. All three proteins show deacetylcephalosporin C acetyltransferase activity, separately or in combination [Velasco 1999]; expression in Penicillium chrysogenum [Gutierrez 1992]; Penicillium chrysogenum strains expressing cefD1, cefD2, cefEF, and cefG genes cloned form Acremonium chrysogenum are constructed, deacetylcephalosporin-C acetyltransferase is coded by the cefG gene [Ullan 2007]; into the pTWIN vector for expression in Escherichia coli BL21DE3 cells [Lejon 2008]
Purification in Acremonium chrysogenum: using a gravity-flow column containing chitin beads, cleavage of the chitin-binding domain and intein fusion partner is performed [Lejon 2008]
Application in Acremonium chrysogenum: biotechnology (Penicillium chrysogenum npe6 lacking isopenicillin N acyltransferase activity is an excellent host for production of different beta-lactam antibiotics) [Ullan 2007]; synthesis (production of acetylcephalosporin C by gene expression in Penicillium chrysogenum. Recombinant strains secrete significant amounts of deacetylcephalosporin C, but acetylcephalosporin C is not detected in culture broth. Even when accumulating intracellularly, acetylcephalosporin C is not found extracellularly) [Ullan 2007]; biotechnology (studies of the enzyme will be useful in gaining a full view of the possibilities for overcoming the acetyl transfer bottleneck and for the future development of cephalosporin antibiotics) [Lejon 2008]
Names used in Acremonium chrysogenum: acetyl coenzyme A:DAC acetyltransferase [Martin 1994]; acetyl-CoA:DAC acetyltransferase [Martin 1994]; acetyl-CoA:DAC O-acetyltransferase [Martin 1994]; acetyl-CoA:deacetylcephalosporin-C acetyltransferase [Martin 1994]; cefG [Martin 1994]; CPC acetylhydrolase [Martin 1994]; DAC acetyltransferase [Martin 1994]; DAC-AT [Martin 1994, Gutierrez 1997, Velasco 1999, Lejon 2008]; deacetylcephalosporin C acetyltransferase [Martin 1994, Gutierrez 1992]; acetyl coenzyme A: deacetylcephalosporin C O-acetyltransferase [Matsuda 1992a, Matsuda 1992b]; DCPC-ATF [Matsuda 1992b, Matsuyama 1992]; acetyl coenzyme A: deacetylacephalosporin C O-acetyltransferase [Matsuyama 1992]; acetyl-CoA:deacetylcephalosporin C O-acetyltransferase [Scheidegger 1985]; acetyl-CoA:DAC-acetyltransferase [Ullan 2007]; deacetylcephalosporin-C acetyltransferase [Ullan 2007, Lejon 2008]

References:
[Martin 1994] Martin, J.F.; Gutierrez, S.; Fernandez, F.J.; Velasco, J.; Fierro, F.; Marcos, A.T.; Kosalkova, K. Expression of genes and processing of enzymes for the biosynthesis of penicillins and cephalosporins (1994), Antonie van Leeuwenhoek, 65, 227-243.
[Gutierrez 1997] Gutierrez, S.; Velasco, J.; Marcos, A.T.; Fernandez, F.J.; Fierro, F.; Barredo, J.L.; Diez, B.; Martin, J.F. Expression of the cefG gene is limiting for cephalosporin biosynthesis in Acremonium chrysogenum (1997), Appl. Microbiol. Biotechnol., 48, 606-614.
[Matsuda 1992a] Matsuda, A.; Sugiura, H.; Matsuyama, K.; Matsumoto, H.; Ichikawa, S.; Komatsu, K. Molecular cloning of acetyl coenzyme A: deacetylcephalosporin C O-acetyltransferase cDNA from Acremonium chrysogenum: sequence and expression of catalytic activity in yeast (1992), Biochem. Biophys. Res. Commun., 182, 995-1001.
[Matsuda 1992b] Matsuda, A.; Sugiura, H.; Matsuyama, K.; Matsumoto, H.; Ichikawa, S.; Komatsu, K. Cloning and disruption of the cefG gene encoding acetyl coenzyme A: deacetylcephalosporin C O-acetyltransferase from Acremonium chrysogenum (1992), Biochem. Biophys. Res. Commun., 186, 40-46.
[Velasco 1999] Velasco, J.; Gutierrez, S.; Campoy, S.; Martin, J.F. Molecular characterization of the Acremonium chrysogenum cefG gene product: the native deacetylcephalosporin C acetyltransferase is not processed into subunits (1999), Biochem. J., 337, 379-385.
[Matsuyama 1992] Matsuyama, K.; Matsumoto, H.; Matsuda, A.; Sugiura, H.; Komatsu, K.; Ichikawa, S. Purification of acetyl coenzyme A: deacetylacephalosporin C O-acetyltransferase from Acremonium chrysogenum (1992), Biosci. Biotechnol. Biochem., 56, 1410-1412.
[Mathison 1993] Mathison, L.; Soliday, C.; Stepan, T.; Aldrich, T.; Rambosek, J. Cloning, characterization, and use in strain improvement of the Cephalosporium acremonium gene cefG encoding acetyl transferase (1993), Curr. Genet., 23, 33-41.
[Gutierrez 1992] Gutierrez, S.; Velasco, J.; Fernandez, F.J.; Martin, J.F. The cefG gene of Cephalosporium acremonium is linked to the cefEF gene and encodes a deacetylcephalosporin C acetyltransferase closely related to homoserine O-acetyltransferase (1992), J. Bacteriol., 174, 3056-3064.
[Scheidegger 1985] Scheidegger, A.; Gutzwiller, A.; Kuenzi, M.T.; Fiechter, A.; Nuesch, J. Investigation of acetyl-CoA:deacetylcephalosporin C O-acetyltransferase of Cephalosporium acremonium (1985), J. Biotechnol., 3, 109-117.
[Ullan 2007] Ullan, R.V.; Campoy, S.; Casqueiro, J.; Fernandez, F.J.; Martin, J.F. Deacetylcephalosporin C production in Penicillium chrysogenum by expression of the isopenicillin N epimerization, ring expansion, and acetylation genes (2007), Chem. Biol., 14, 329-339.
[Lejon 2008] Lejon, S.; Ellis, J.; Valegard, K. The last step in cephalosporin C formation revealed: crystal structures of deacetylcephalosporin C acetyltransferase from Acremonium chrysogenum in complexes with reaction intermediates (2008), J. Mol. Biol., 377, 935-944.